Causal activity model. Organism: Mus musculus.

1. activity of Ndufs6 [direct assay: PMID 33323934]
   occurs in: mesenchymal stem cell [PMID 33323934]
   is causally upstream of or within cell growth [direct assay: PMID 33323934]
2. activity of Ndufs6 [direct assay: PMID 33323934]
   occurs in: mesenchymal stem cell [PMID 33323934]
   is causally upstream of or within stem cell division [direct assay: PMID 33323934]
3. activity of Ndufs6 [direct assay: PMID 33323934]
   occurs in: mesenchymal stem cell [PMID 33323934]
   is causally upstream of or within cellular senescence [direct assay: PMID 33323934]
4. activity of Ndufs6 [mutant phenotype: PMID 33323934]
   occurs in: mesenchymal stem cell [PMID 33323934]
   is causally upstream of or within reactive oxygen species metabolic process [mutant phenotype: PMID 33323934]
5. activity of Ndufs6 [mutant phenotype: PMID 33323934]
   occurs in: mesenchymal stem cell [PMID 33323934]
   is causally upstream of or within regulation of mitochondrial membrane potential [mutant phenotype: PMID 33323934]
6. activity of Ndufs6 [direct assay: PMID 33323934]
   is causally upstream of or within mesenchymal stem cell differentiation [direct assay: PMID 33323934]
7. activity of Ndufs6 [direct assay: PMID 33323934]
   is causally upstream of or within mesenchymal stem cell proliferation [direct assay: PMID 33323934]
8. activity of Ndufs6 [direct assay: PMID 33323934]
   occurs in: mesenchymal stem cell [PMID 33323934]
9. activity of Ndufs6 [direct assay: PMID 33323934]
   occurs in: mitochondrion [PMID 33323934]
Other statements:
- Ndufs6
- cell growth
- cellular senescence
- mesenchymal stem cell
- mesenchymal stem cell differentiation
- mesenchymal stem cell proliferation
- molecular_function
- stem cell division

Gene products: Ndufs6

Model: Ndufs6 mouse PMID:33323934